Endoplasmic reticulum;Vesicles
Organism: Homo sapiens
Source: HPA subcellular, additional location

Members (3):
- DLC1, PLSCR2, POU2F1